Relations of Homo sapiens LRP11 in Comparative Toxicogenomics Database, through Pathway Commons
Pathway Commons computed the links between genes from records about chemicals. Many just mean that two genes share a chemical or a treatment in the cited papers.

LRP11 has its expression controlled by NOG [PMID 27188386].
LRP11 is affected by (-)-epigallocatechin 3-gallate [PMID 22079256]; 2,2',4,4'-Tetrabromodiphenyl ether [PMID 19095052]; 2,3,7,8-tetrachlorodibenzodioxine [PMID 20106945, 21632981, 26238291, 33387578]; 3-methylcholanthrene [PMID 20348232]; 4-\{[(5,5,8,8-tetramethyl-5,6,7,8-tetrahydronaphthalen-2-yl)carbonyl]amino\}benzoic acid [PMID 16982809]; N(alpha)-methyl-L-tryptophan [PMID 31054353]; N-methyl-4-phenylpyridinium [PMID 24810058]; Rosiglitazone [PMID 16982809]; aflatoxin B1 [PMID 20106945, 28458013]; benzo[a]pyrene [PMID 20106945, 21632981, 22316170, 26238291]; butanal [PMID 26079696]; carbamazepine [PMID 25979313]; cisplatin [PMID 22023808, 27594783]; copper(II) sulfate [PMID 19549813]; cyclosporin A [PMID 25562108]; dorsomorphin [PMID 27188386]; doxorubicin [PMID 29803840]; lead(0) [PMID 28903495]; leflunomide [PMID 28988120]; methylmercury chloride [PMID 28001369]; paracetamol [PMID 21420995, 29067470, 33387578]; phenylmercury acetate [PMID 26272509, 27188386]; potassium chromate [PMID 22079256]; silicon dioxide [PMID 25895662]; sodium arsenite [PMID 21457566, 37682722].
LRP11 is affected by temozolomide [PMID 31758290]; trichostatin A [PMID 24935251]; valproic acid [PMID 23179753, 24383497, 25979313, 26272509, 27188386, 28001369 and 1 more].
LRP11 is in a complex with AHR.